Pathway: L-isoleucine biosynthesis
Organism: Slackia exigua (strain ATCC 700122 / DSM 15923 / CIP 105133 / JCM 11022 / KCTC 5966 / S-7)

Class: Amino-acid biosynthesis

Sub-pathway: L-isoleucine from 2-oxobutanoate
Step 2 of 4: Ketol-acid reductoisomerase (NADP(+)), gene ilvC, UniProt D0WGK0, EC 1.1.1.86
  (2R)-2,3-dihydroxy-3-methylbutanoate + NADP(+) = (2S)-2-acetolactate + NADPH + H(+) [RHEA:22068] PMID:23776225
  (2R,3R)-2,3-dihydroxy-3-methylpentanoate + NADP(+) = (S)-2-ethyl-2-hydroxy-3-oxobutanoate + NADPH + H(+) [RHEA:13493]
  Cofactors: Mg(2+)
  Function: Involved in the biosynthesis of branched-chain amino acids (BCAA). Catalyzes an alkyl-migration followed by a ketol-acid reduction of (S)-2-acetolactate (S2AL) to yield (R)-2,3-dihydroxy-isovalerate. In the isomerase reaction, S2AL is rearranged via a Mg-dependent methyl migration to produce 3-hydroxy-3-methyl-2-ketobutyrate (HMKB). In the reductase reaction, this 2-ketoacid undergoes a metal-dependent reduction by NADPH to yield (R)-2,3-dihydroxy-isovalerate.
  Evidence for the pathway: by sequence model
